MNXR176033: RXN-11416.c

Reaction: 6-methylthiohexanonitrile oxide + H(+) + NADPH = (E)-6-(methylsulfanyl)hexanal oxime + NADP(+) + H2O
Mass and charge balanced.
Compounds:
- 6-methylthiohexanonitrile oxide (MNXM1104998; seedM:cpd23395), C7H15NO2S, charge 0, SMILES CSCCCCCC[N+](=O)[O-]
- H(+) (MNXM1; mnx:PROTON), H, charge 1, SMILES [H+]
- NADPH (MNXM738702; chebi:57783), C21H26N7O17P3, charge -4, SMILES NC(=O)C1=CN([C@@H]2O[C@H](COP(=O)([O-])OP(=O)([O-])OC[C@H]3O[C@@H](N4C=NC5=C4N=CN=C5N)[C@H](OP(=O)([O-])[O-])[C@@H]3O)[C@@H](O)[C@H]2O)C=CC1
- (E)-6-(methylsulfanyl)hexanal oxime (MNXM3517; chebi:134681), C7H15NOS, charge 0, SMILES CSCCCCC/C=N/O
- NADP(+) (MNXM5; chebi:58349), C21H25N7O17P3, charge -3, SMILES NC(=O)C1=CC=C[N+]([C@@H]2O[C@H](COP(=O)([O-])OP(=O)([O-])OC[C@H]3O[C@@H](N4C=NC5=C4N=CN=C5N)[C@H](OP(=O)([O-])[O-])[C@@H]3O)[C@@H](O)[C@H]2O)=C1
- H2O (WATER; mnx:WATER), H2O, charge 0, SMILES [H]O[H]

The same reaction in each source database:
- ModelSEED rxn21800 (RXN-11416.c): H2O + NADP + 6-Methylthiohexanaldoxime = NADPH + 2 H+ + 6-methylthiohexanonitrile oxide
- ModelSEED rxn21801 (RXN-11416.v): H2O + NADP + 6-Methylthiohexanaldoxime = NADPH + 2 H+ + 6-methylthiohexanonitrile oxide
